MNXR135461: beta-mannosylphosphodecaprenol--mannooligosaccharide 6-mannosyltransferase

Reaction: trans,octacis-decaprenylphospho-beta-D-mannose (MNXM1369515) = trans,octa-cis-decaprenyl phosphate (MNXM1371455)
Not balanced or not checked.
Compounds:
- trans,octacis-decaprenylphospho-beta-D-mannose (MNXM1369515; metacycM:BETA-D-MANNOSYLPHOSPHODECAPRENOL), C56H92O9P, charge -1, SMILES CC(C)=CCC/C(C)=C/CC/C(C)=C\CC/C(C)=C\CC/C(C)=C\CC/C(C)=C\CC/C(C)=C\CC/C(C)=C\CC/C(C)=C\CC/C(C)=C\COP(=O)([O-])O[C@@H]1O[C@H](CO)[C@@H](O)[C@H](O)[C@@H]1O
- trans,octa-cis-decaprenyl phosphate (MNXM1371455; chebi:65079), C50H81O4P, charge -2, SMILES CC(C)=CCC/C(C)=C/CC/C(C)=C\CC/C(C)=C\CC/C(C)=C\CC/C(C)=C\CC/C(C)=C\CC/C(C)=C\CC/C(C)=C\CC/C(C)=C\COP(=O)([O-])[O-]
EC numbers: 2.4.1.199 (beta-mannosylphosphodecaprenol--mannooligosaccharide 6-mannosyltransferase)

The same reaction in each source database:
- ModelSEED rxn07031: beta-D-Mannosylphosphodecaprenol = Decaprenol phosphate
